A mathematical model

Compartments: compartment (size 1)

Species
- IX: symbol species_1; initial 90
- TF_VIIa: symbol species_2; initial 0.0043
- TF_VIIa_IX: symbol species_3; initial 0
- IXa: symbol species_4; initial 0
- TF_VIIa_X: symbol species_5; initial 0
- X: symbol species_6; initial 170
- Xa: symbol species_7; initial 0
- VIII: symbol species_8; initial 0.7
- VIII_IXa: symbol species_9; initial 0
- VIIIa(Xa): symbol species_10; initial 0
- VIIIa(Xa)_IXa: symbol species_11; initial 0
- VIIIa(IIa): symbol species_12; initial 0
- VIIIa(IIa)_IXa: symbol species_13; initial 0
- VIIIa(Xa)_IXa_X: symbol species_14; initial 0
- VIIIa(IIa)_IXa_X: symbol species_15; initial 0
- VIII*: symbol species_16; initial 0
- VIIIa(Xa)*: symbol species_17; initial 0
- VIIIa(IIa)*: symbol species_18; initial 0
- V: symbol species_19; initial 20
- Xa_V: symbol species_20; initial 0
- Va: symbol species_21; initial 0
- Xa_VIII: symbol species_22; initial 0
- Va_Xa: symbol species_23; initial 0
- II: symbol species_24; initial 1400
- Va_Xa_II: symbol species_25; initial 0
- Va_Xa_mIIa: symbol species_26; initial 0
- mIIa: symbol species_27; initial 0
- IIa: symbol species_28; initial 0
- mIIa_V: symbol species_29; initial 0
- Va(IIa): symbol species_30; initial 0
- mIIa_VIII: symbol species_31; initial 0
- IIa_V: symbol species_32; initial 0
- IIa_VIII: symbol species_33; initial 0
- I: symbol species_34; initial 10
- TF_VIIa_I: symbol species_35; initial 0
- IXa_I: symbol species_36; initial 0
- VIII_IXa_I: symbol species_37; initial 0
- VIIIa(Xa)_IXa_I: symbol species_38; initial 0
- VIIIa(IIa)_IXa_I: symbol species_39; initial 0
- Xa_I: symbol species_40; initial 0
- Va_Xa_I: symbol species_41; initial 0
- mIIa_I: symbol species_42; initial 0
- Va_Xa_mIIa_I: symbol species_43; initial 0
- IIa_I: symbol species_44; initial 0

Reactions
1. TF_VIIa-IX binding: TF_VIIa + IX <=> TF_VIIa_IX
   rate = compartment_1 * (parameter_1 * species_2 * species_1 - parameter_2 * species_3)
2. TF_VIIa-IX activation: TF_VIIa_IX => TF_VIIa + IXa
   rate = compartment_1 * parameter_3 * species_3
3. TF_VIIa-X binding: TF_VIIa + X <=> TF_VIIa_X
   rate = compartment_1 * (parameter_4 * species_2 * species_6 - parameter_5 * species_5)
4. TF_VIIa-X activation: TF_VIIa_X => TF_VIIa + Xa
   rate = compartment_1 * parameter_6 * species_5
5. VIII-IXa binding: VIII + IXa <=> VIII_IXa
   rate = compartment_1 * (parameter_7 * species_8 * species_4 - parameter_8 * species_9)
6. VIIIa(Xa)-IXa binding: VIIIa(Xa) + IXa <=> VIIIa(Xa)_IXa
   rate = compartment_1 * (parameter_9 * species_10 * species_4 - parameter_10 * species_11)
7. VIIIa(IIa)-IXa binding: VIIIa(IIa) + IXa <=> VIIIa(IIa)_IXa
   rate = compartment_1 * (parameter_9 * species_12 * species_4 - parameter_10 * species_13)
8. VIIIa(Xa)_IXa-X binding: VIIIa(Xa)_IXa + X <=> VIIIa(Xa)_IXa_X
   rate = compartment_1 * (parameter_11 * species_11 * species_6 - parameter_12 * species_14)
9. VIIIa(Xa)_IXa-X activation: VIIIa(Xa)_IXa_X => VIIIa(Xa)_IXa + Xa
   rate = compartment_1 * parameter_13 * species_14
10. VIIIa(IIa)_IXa-X binding: VIIIa(IIa)_IXa + X <=> VIIIa(IIa)_IXa_X
   rate = compartment_1 * (parameter_11 * species_13 * species_6 - parameter_12 * species_15)
11. VIIIa(IIa)_IXa-X activation: VIIIa(IIa)_IXa_X => VIIIa(IIa)_IXa + Xa
   rate = compartment_1 * parameter_14 * species_15
12. VIII_IXa inactivation: VIII_IXa => VIII* + IXa
   rate = compartment_1 * parameter_15 * species_9
13. VIIIa(Xa)_IXa inactivation: VIIIa(Xa)_IXa => VIIIa(Xa)* + IXa
   rate = compartment_1 * parameter_16 * species_11
14. VIIIa(IIa)_IXa inactivation: VIIIa(IIa)_IXa => VIIIa(IIa)* + IXa
   rate = compartment_1 * parameter_16 * species_13
15. VIIIa(Xa) inactivation: VIIIa(Xa) => VIIIa(Xa)*
   rate = compartment_1 * parameter_17 * species_10
16. VIIIa(IIa) inactivation: VIIIa(IIa) => VIIIa(IIa)*
   rate = compartment_1 * parameter_18 * species_12
17. Xa-V binding: Xa + V <=> Xa_V
   rate = compartment_1 * (parameter_19 * species_7 * species_19 - parameter_20 * species_20)
18. Xa-V activation: Xa_V => Xa + Va
   rate = compartment_1 * parameter_21 * species_20
19. Xa-VIII binding: Xa + VIII <=> Xa_VIII
   rate = compartment_1 * (parameter_22 * species_7 * species_8 - parameter_23 * species_22)
20. Xa-VIII activation: Xa_VIII => Xa + VIIIa(Xa)
   rate = compartment_1 * parameter_24 * species_22
21. Va-Xa binding: Va + Xa <=> Va_Xa
   rate = compartment_1 * (parameter_25 * species_21 * species_7 - parameter_26 * species_23)
22. Va_Xa-II binding: Va_Xa + II <=> Va_Xa_II
   rate = compartment_1 * (parameter_27 * species_23 * species_24 - parameter_28 * species_25)
23. Va_Xa-mIIa binding: Va_Xa + mIIa <=> Va_Xa_mIIa
   rate = compartment_1 * (parameter_30 * species_23 * species_27 - parameter_31 * species_26)
24. Va_Xa_II meizothrombin conversion: Va_Xa_II => Va_Xa_mIIa
   rate = compartment_1 * parameter_29 * species_25
25. Va_Xa_mIIa thrombin conversion: Va_Xa_mIIa => Va_Xa + IIa
   rate = compartment_1 * parameter_32 * species_26
26. mIIa-V binding: mIIa + V <=> mIIa_V
   rate = compartment_1 * (parameter_33 * species_27 * species_19 - parameter_34 * species_29)
27. mIIa-V activation: mIIa_V => mIIa + Va(IIa)
   rate = compartment_1 * parameter_35 * species_29
28. mIIa-VIII binding: mIIa + VIII <=> mIIa_VIII
   rate = compartment_1 * (parameter_36 * species_27 * species_8 - parameter_36 * species_31)
29. mIIa-VIII activation: mIIa_VIII => mIIa + VIIIa(IIa)
   rate = compartment_1 * parameter_38 * species_31
30. IIa-V binding: IIa + V <=> IIa_V
   rate = compartment_1 * (parameter_39 * species_28 * species_19 - parameter_40 * species_32)
31. IIa-V activation: IIa_V => IIa + Va(IIa)
   rate = compartment_1 * parameter_41 * species_32
32. IIa-VIII binding: IIa + VIII <=> IIa_VIII
   rate = compartment_1 * (parameter_42 * species_28 * species_8 - parameter_43 * species_33)
33. IIa-VIII activation: IIa_VIII => IIa + VIIIa(IIa)
   rate = compartment_1 * parameter_44 * species_33
34. TF_VIIa inhibition: TF_VIIa + I <=> TF_VIIa_I
   rate = compartment_1 * (parameter_45 * species_2 * species_34 - parameter_46 * species_35)
35. IXa inhibition: IXa + I <=> IXa_I
   rate = compartment_1 * (parameter_45 * species_4 * species_34 - parameter_47 * species_36)
36. VIII inhibition by IXa_I: VIII + IXa_I <=> VIII_IXa_I
   rate = compartment_1 * (parameter_7 * species_8 * species_36 - parameter_7 * species_37)
37. VIII_IXa inhibition: VIII_IXa + I <=> VIII_IXa_I
   rate = compartment_1 * (parameter_45 * species_9 * species_34 - parameter_47 * species_37)
38. VIIIa(Xa) inhibition by IXa_I: VIIIa(Xa) + IXa_I <=> VIIIa(Xa)_IXa_I
   rate = compartment_1 * (parameter_9 * species_10 * species_36 - parameter_10 * species_38)
39. VIIIa(IIa) inhibition by IXa_I: VIIIa(IIa) + IXa_I <=> VIIIa(IIa)_IXa_I
   rate = compartment_1 * (parameter_9 * species_12 * species_36 - parameter_10 * species_39)
40. VIIIa(Xa)_IXa inhibition: VIIIa(Xa)_IXa + I <=> VIIIa(Xa)_IXa_I
   rate = compartment_1 * (parameter_45 * species_11 * species_34 - parameter_47 * species_38)
41. VIIIa(IIa)_IXa inhibition: VIIIa(IIa)_IXa + I <=> VIIIa(IIa)_IXa_I
   rate = compartment_1 * (parameter_45 * species_13 * species_34 - parameter_47 * species_39)
42. Xa inhibition: Xa + I <=> Xa_I
   rate = compartment_1 * (parameter_45 * species_7 * species_34 - parameter_48 * species_40)
43. Va inhibition by Xa_I: Va + Xa_I <=> Va_Xa_I
   rate = compartment_1 * (parameter_25 * species_21 * species_40 - parameter_26 * species_41)
44. Va_Xa inhibition: Va_Xa + I <=> Va_Xa_I
   rate = compartment_1 * (parameter_45 * species_23 * species_34 - parameter_48 * species_41)
45. mIIa inhibition: mIIa + I <=> mIIa_I
   rate = compartment_1 * (parameter_45 * species_27 * species_34 - parameter_49 * species_42)
46. Va_Xa inhibition by mIIa_I: Va_Xa + mIIa_I <=> Va_Xa_mIIa_I
   rate = compartment_1 * (parameter_30 * species_23 * species_42 - parameter_31 * species_43)
47. Va_Xa_mIIa inhibition: Va_Xa_mIIa + I <=> Va_Xa_mIIa_I
   rate = compartment_1 * (parameter_45 * species_26 * species_34 - parameter_49 * species_43)
48. IIa inhibition: IIa + I <=> IIa_I
   rate = compartment_1 * (parameter_45 * species_28 * species_34 - parameter_49 * species_44)

Parameters
parameter_1 (k1) = 0.1; parameter_2 (k2) = 2.2; parameter_3 (k3) = 0.47; parameter_4 (k4) = 0.1; parameter_5 (k5) = 5.5; parameter_6 (k6) = 1.4; parameter_7 (k7) = 0.1; parameter_8 (k8) = 0.4; parameter_9 (k9) = 0.1; parameter_10 (k10) = 0.17; parameter_11 (k11) = 0.1; parameter_12 (k12) = 19
parameter_13 (k13) = 17; parameter_14 (k14) = 29; parameter_15 (k15) = 0.00021; parameter_16 (k16) = 8e-05; parameter_17 (k17) = 0.00022; parameter_18 (k18) = 0.0011; parameter_19 (k19) = 0.1; parameter_20 (k20) = 1; parameter_21 (k21) = 0.043; parameter_22 (k22) = 0.1; parameter_23 (k23) = 2.1; parameter_24 (k24) = 0.023
parameter_25 (k25) = 1; parameter_26 (k26) = 1; parameter_27 (k27) = 0.1; parameter_28 (k28) = 46; parameter_29 (k29) = 13; parameter_30 (k30) = 0.1; parameter_31 (k31) = 66; parameter_32 (k32) = 15; parameter_33 (k33) = 0.1; parameter_34 (k34) = 7.2; parameter_35 (k35) = 1.3; parameter_36 (k36) = 0.1
parameter_37 (k37) = 15; parameter_38 (k38) = 0.9; parameter_39 (k39) = 0.1; parameter_40 (k40) = 7.2; parameter_41 (k41) = 0.26; parameter_42 (k42) = 0.1; parameter_43 (k43) = 15; parameter_44 (k44) = 0.9; parameter_45 (k45) = 0.1; parameter_46 (k46) = 100; parameter_47 (k47) = 100; parameter_48 (k48) = 100
parameter_49 (k49) = 100; parameter_50 (Ki_VIIa) = 1000; parameter_51 (Ki_IXa) = 1000; parameter_52 (Ki_Xa) = 1000; parameter_53 (Ki_IIa) = 1000; parameter_54 (time_80%Thrombin) = 0; parameter_55 (totalThrombin) = 1400

Initial assignments
- species_24 = parameter_55
- parameter_46 = parameter_45 * parameter_50
- parameter_47 = parameter_45 * parameter_51
- parameter_48 = parameter_45 * parameter_52
- parameter_49 = parameter_45 * parameter_53

This is Leipold1995_ThrombinFormation+inhibitors (BioModels MODEL1109150002).

Publication: PMID 7592704

Publication: Mathematical model of serine protease inhibition in the tissue factor pathway to thrombin. | Leipold RJ, Bozarth TA, Racanelli AL, Dicker IB | The Journal of biological chemistry , 10/ 1995 , Volume 270 , pages: 25383-25387 , PubMed ID: 7592704 | DuPont Merck Pharmaceutical Company, Wilmington, Delaware 19880-0400, USA. | A mathematical model has been developed to simulate the generation of thrombin by the tissue factor pathway. The model gives reasonable predictions of published experimental results without the adjustment of any parameter values. The model also accounts explicitly for the effects of serine protease inhibitors on thrombin generation. Simulations to define the optimum affinity profile of an inhibitor in this system indicate that for an inhibitor simultaneously potent against VIIa, IXa, and Xa, inhibition of thrombin generation decreases dramatically as the affinity for thrombin increases. Additional simulations show that the reason for this behavior is the sequestration of the inhibitor by small amounts of thrombin generated early in the reaction. This model is also useful for predicting the potency of compounds that inhibit thrombosis in rats. We believe that this is the first mathematical model of blood coagulation that considers the effects of exogenous inhibitors. Such a model, or extensions thereof, should be useful for evaluating targets for therapeutic intervention in the processes of blood coagulation.